Dietary Sucrose (part 1 of 10)
Mus musculus, Comparative Toxicogenomics Database, MeSH D019422

Dietary Sucrose results in increased expression of protein:
- Bdnf (PMID 20554863)
- Mki67 (PMID 19116878)
- Slc2a2 (PMID 12937289)

Dietary Sucrose results in increased expression of mRNA:
- Igf1 (PMID 19116878)

Interactions in context:
- [lard co-treated with Cholesterol, Dietary co-treated with Dietary Sucrose co-treated with Fructose co-treated with Glucose] results in decreased expression of A2M mRNA (PMID 37567420)
- [Dietary Fats co-treated with Dietary Sucrose] results in decreased expression of AACS mRNA (PMID 28433925)
- [Dietary Fats co-treated with Dietary Sucrose] results in decreased expression of ABCA17 mRNA (PMID 28433925)
- [lard co-treated with Cholesterol, Dietary co-treated with Dietary Sucrose co-treated with Fructose co-treated with Glucose co-treated with Herbicides] results in decreased expression of ABCA17 mRNA (PMID 37567420)
- [lard co-treated with Cholesterol, Dietary co-treated with Dietary Sucrose co-treated with Fructose co-treated with Glucose] results in increased expression of ABCA17 mRNA (PMID 37567420)
- [Dietary Fats co-treated with Dietary Sucrose] results in decreased expression of ABCA2 mRNA (PMID 28433925)
- [Dietary Fats co-treated with Dietary Sucrose] results in decreased expression of ABCA8B mRNA (PMID 28433925)
- [Dietary Fats co-treated with Dietary Sucrose] results in increased expression of ABCB1A mRNA (PMID 28433925)
- [lard co-treated with Cholesterol, Dietary co-treated with Dietary Sucrose co-treated with Fructose co-treated with Glucose co-treated with 2,4-Dichlorophenoxyacetic Acid] results in increased expression of ABCB4 mRNA (PMID 37567420)
- [Dietary Fats co-treated with Dietary Sucrose] results in increased expression of ABCB9 mRNA (PMID 28433925)
- [lard co-treated with Cholesterol, Dietary co-treated with Dietary Sucrose co-treated with Fructose co-treated with Glucose] results in increased expression of ABCD2 mRNA (PMID 37567420)
- [Dietary Fats co-treated with Dietary Sucrose] results in increased expression of ACAA1A mRNA (PMID 28433925)
- [Dietary Fats co-treated with Dietary Sucrose] results in increased expression of ACAA1B mRNA (PMID 28433925)
- [Dietary Sucrose co-treated with Dietary Fats] results in increased expression of ACAA1B mRNA (PMID 39084266)
- [Dietary Fats co-treated with Dietary Sucrose] results in decreased expression of ACACA mRNA (PMID 28433925, 30722647)
- [Dietary Fats co-treated with Dietary Sucrose] results in increased expression of ACACA mRNA (PMID 31273855)
- [Dietary Sucrose co-treated with Dietary Fats co-treated with bisphenol A co-treated with Diethylhexyl Phthalate co-treated with Tetrachlorodibenzodioxin co-treated with 2,4,5,2',4',5'-hexachlorobiphenyl] results in decreased expression of ACACA mRNA (PMID 30722647)
- N-(oxo-5,6-dihydrophenanthridin-2-yl)-N,N-dimethylacetamide hydrochloride inhibits the reaction [[Dietary Fats co-treated with Dietary Sucrose] results in increased expression of ACACA mRNA] (PMID 31273855)
- puerarin inhibits the reaction [[Dietary Fats co-treated with Dietary Sucrose] results in increased expression of ACACA mRNA] (PMID 31273855)
- [Dietary Fats co-treated with Dietary Sucrose] results in increased expression of ACACB mRNA (PMID 31273855)
- N-(oxo-5,6-dihydrophenanthridin-2-yl)-N,N-dimethylacetamide hydrochloride inhibits the reaction [[Dietary Fats co-treated with Dietary Sucrose] results in increased expression of ACACB mRNA] (PMID 31273855)
- puerarin inhibits the reaction [[Dietary Fats co-treated with Dietary Sucrose] results in increased expression of ACACB mRNA] (PMID 31273855)
- [Dietary Fats co-treated with Dietary Sucrose] results in increased expression of ACAD11 mRNA (PMID 28433925)
- [Dietary Fats co-treated with Dietary Sucrose] results in increased expression of ACADM mRNA (PMID 28433925)
- [Dietary Fats co-treated with Dietary Sucrose] results in increased expression of ACAT1 protein (PMID 39910959)
- [Dietary Fats co-treated with Dietary Sucrose] results in increased expression of ACBD4 mRNA (PMID 28433925)
- [Dietary Fats co-treated with Dietary Sucrose] results in decreased expression of ACLY mRNA (PMID 28433925)
- [Dietary Fats co-treated with Dietary Sucrose] results in increased expression of ACOT1 protein (PMID 39910959)
- [lard co-treated with Cholesterol, Dietary co-treated with Dietary Sucrose co-treated with Fructose co-treated with Glucose co-treated with 2,4-Dichlorophenoxyacetic Acid] results in increased expression of ACOT1 mRNA (PMID 37567420)
- [Dietary Fats co-treated with Dietary Sucrose] results in increased expression of ACOT11 mRNA (PMID 28433925)
- [Dietary Fats co-treated with Dietary Sucrose] results in increased expression of ACOT13 mRNA (PMID 28433925)
- [Dietary Fats co-treated with Dietary Sucrose] results in increased expression of ACOT3 mRNA (PMID 28433925)
- [Dietary Fats co-treated with Dietary Sucrose] results in increased expression of ACOT4 mRNA (PMID 28433925)
- [Dietary Fats co-treated with Dietary Sucrose] results in increased expression of ACOT5 mRNA (PMID 28433925)
- [Dietary Fats co-treated with Dietary Sucrose] results in increased expression of ACOT8 mRNA (PMID 28433925)
- [lard co-treated with Cholesterol, Dietary co-treated with Dietary Sucrose co-treated with Fructose co-treated with Glucose co-treated with Glyphosate] results in increased expression of ACSBG1 mRNA (PMID 37567420)
- [Dietary Fats co-treated with Dietary Sucrose] results in decreased expression of ACSL4 mRNA (PMID 28433925)
- [Dietary Fats co-treated with Dietary Sucrose] results in decreased expression of ACSL5 mRNA (PMID 28433925)
- [Dietary Fats co-treated with Dietary Sucrose] results in increased expression of ACSM3 mRNA (PMID 28433925)
- [lard co-treated with Cholesterol, Dietary co-treated with Dietary Sucrose co-treated with Fructose co-treated with Glucose] results in decreased expression of ACSM3 mRNA (PMID 37567420)
- [Dietary Fats co-treated with Dietary Sucrose] results in decreased expression of ACSS2 mRNA (PMID 28433925)
- [lard co-treated with Cholesterol, Dietary co-treated with Dietary Sucrose co-treated with Fructose co-treated with Glucose] results in increased expression of ACTA1 mRNA (PMID 37567420)
- [Dietary Fats co-treated with Cholesterol, Dietary co-treated with Dietary Sucrose co-treated with Fructose co-treated with Ethanol] results in increased expression of ACTA2 mRNA (PMID 37271273)
- [Dietary Fats co-treated with Cholesterol, Dietary co-treated with Dietary Sucrose co-treated with Fructose co-treated with Ethanol] results in increased expression of ACTA2 protein (PMID 37271273)
- [Dietary Fats co-treated with Cholesterol, Dietary co-treated with Dietary Sucrose co-treated with Fructose] results in increased expression of ACTA2 mRNA (PMID 37271273)
- [Dietary Fats co-treated with Dietary Sucrose] results in increased expression of ACTA2 mRNA (PMID 31273855)
- N-(oxo-5,6-dihydrophenanthridin-2-yl)-N,N-dimethylacetamide hydrochloride inhibits the reaction [[Dietary Fats co-treated with Dietary Sucrose] results in increased expression of ACTA2 mRNA] (PMID 31273855)
- puerarin inhibits the reaction [[Dietary Fats co-treated with Dietary Sucrose] results in increased expression of ACTA2 mRNA] (PMID 31273855)
- [lard co-treated with Cholesterol, Dietary co-treated with Dietary Sucrose co-treated with Fructose co-treated with Glucose co-treated with Glyphosate] results in increased expression of ADAM19 mRNA (PMID 37567420)
- [lard co-treated with Cholesterol, Dietary co-treated with Dietary Sucrose co-treated with Fructose co-treated with Glucose co-treated with Herbicides] results in increased expression of ADAM32 mRNA (PMID 37567420)
- [lard co-treated with Cholesterol, Dietary co-treated with Dietary Sucrose co-treated with Fructose co-treated with Glucose co-treated with Herbicides] results in decreased expression of ADAM7 mRNA (PMID 37567420)
- [lard co-treated with Cholesterol, Dietary co-treated with Dietary Sucrose co-treated with Fructose co-treated with Glucose] results in increased expression of ADAM8 mRNA (PMID 37567420)
- [lard co-treated with Cholesterol, Dietary co-treated with Dietary Sucrose co-treated with Fructose co-treated with Glucose] results in increased expression of ADGRA1 mRNA (PMID 37567420)
- [lard co-treated with Cholesterol, Dietary co-treated with Dietary Sucrose co-treated with Fructose co-treated with Glucose] results in increased expression of ADGRB1 mRNA (PMID 37567420)
- [lard co-treated with Cholesterol, Dietary co-treated with Dietary Sucrose co-treated with Fructose co-treated with Glucose] results in increased expression of ADGRE4 mRNA (PMID 37567420)
- [lard co-treated with Cholesterol, Dietary co-treated with Dietary Sucrose co-treated with Fructose co-treated with Glucose co-treated with 2,4-Dichlorophenoxyacetic Acid] results in decreased expression of ADGRF4 mRNA (PMID 37567420)
- [lard co-treated with Cholesterol, Dietary co-treated with Dietary Sucrose co-treated with Fructose co-treated with Glucose co-treated with Herbicides] results in increased expression of ADGRG4 mRNA (PMID 37567420)
- [Dietary Fats co-treated with Dietary Sucrose] results in decreased expression of ADIPOQ protein (PMID 21462320)
- Quercetin inhibits the reaction [[Dietary Fats co-treated with Dietary Sucrose] results in decreased expression of ADIPOQ protein] (PMID 21462320)
- [lard co-treated with Cholesterol, Dietary co-treated with Dietary Sucrose co-treated with Fructose co-treated with Glucose] results in increased expression of ADRB3 mRNA (PMID 37567420)
- [lard co-treated with Cholesterol, Dietary co-treated with Dietary Sucrose co-treated with Fructose co-treated with Glucose co-treated with Herbicides] results in increased expression of AGBL4 mRNA (PMID 37567420)
- [GPX4 gene mutant form results in increased susceptibility to [Dietary Fats co-treated with Dietary Sucrose]] which results in increased expression of AGER mRNA (PMID 26042203)
- [Dietary Fats co-treated with Dietary Sucrose] results in increased expression of AGPAT1 mRNA (PMID 28433925)
- [Dietary Fats co-treated with Dietary Sucrose] results in increased expression of AGPAT9 mRNA (PMID 28433925)
- [Dietary Sucrose co-treated with Dietary Fats co-treated with bisphenol A co-treated with Diethylhexyl Phthalate co-treated with Tetrachlorodibenzodioxin co-treated with 2,4,5,2',4',5'-hexachlorobiphenyl] results in decreased expression of AHR mRNA (PMID 30722647)
- [Dietary Sucrose co-treated with Dietary Fats] results in decreased expression of AHR mRNA (PMID 30722647, 32784060)
- [Tetrachlorodibenzodioxin co-treated with 2,4,5,2',4',5'-hexachlorobiphenyl co-treated with Diethylhexyl Phthalate co-treated with bisphenol A co-treated with Dietary Sucrose co-treated with Dietary Fats] results in decreased expression of AHR mRNA (PMID 32784060)
- [lard co-treated with Cholesterol, Dietary co-treated with Dietary Sucrose co-treated with Fructose co-treated with Glucose co-treated with Glyphosate] results in increased expression of AIF1 mRNA (PMID 37567420)
- [lard co-treated with Cholesterol, Dietary co-treated with Dietary Sucrose co-treated with Fructose co-treated with Glucose co-treated with Herbicides] results in increased expression of AIRN mRNA (PMID 37567420)
- [Dietary Fats co-treated with Dietary Sucrose] results in decreased expression of AKAP12 protein (PMID 39910959)
- [Dietary Fats co-treated with Dietary Sucrose] results in decreased expression of AKAP9 protein (PMID 39910959)
- [Dietary Fats co-treated with Dietary Sucrose] results in increased expression of AKR1C14 mRNA (PMID 28433925)
- [lard co-treated with Cholesterol, Dietary co-treated with Dietary Sucrose co-treated with Fructose co-treated with Glucose] results in decreased expression of AKR1C14 mRNA (PMID 37567420)
- [Dietary Fats co-treated with Dietary Sucrose] results in decreased expression of AKR1C18 protein (PMID 39910959)
- [lard co-treated with Cholesterol, Dietary co-treated with Dietary Sucrose co-treated with Fructose co-treated with Glucose] results in decreased expression of AKR1C18 mRNA (PMID 37567420)
- [lard co-treated with Cholesterol, Dietary co-treated with Dietary Sucrose co-treated with Fructose co-treated with Glucose co-treated with Glyphosate] results in decreased expression of AKR1C6 mRNA (PMID 37567420)
- [Dietary Fats co-treated with Dietary Sucrose] results in increased expression of ALDH1A1 mRNA (PMID 28433925)
- [lard co-treated with Cholesterol, Dietary co-treated with Dietary Sucrose co-treated with Fructose co-treated with Glucose co-treated with 2,4-Dichlorophenoxyacetic Acid] results in increased expression of ALDH1L2 mRNA (PMID 37567420)
- [Dietary Fats co-treated with Dietary Sucrose] results in increased expression of ALDH2 protein (PMID 39910959)
- [Dietary Fats co-treated with Dietary Sucrose] results in increased expression of ALDH3A2 mRNA (PMID 28433925)
- [lard co-treated with Cholesterol, Dietary co-treated with Dietary Sucrose co-treated with Fructose co-treated with Glucose co-treated with 2,4-Dichlorophenoxyacetic Acid] results in decreased expression of ALDH3B3 mRNA (PMID 37567420)
- [lard co-treated with Cholesterol, Dietary co-treated with Dietary Sucrose co-treated with Fructose co-treated with Glucose co-treated with Herbicides] results in increased expression of ALDOA mRNA (PMID 37567420)
- [lard co-treated with Cholesterol, Dietary co-treated with Dietary Sucrose co-treated with Fructose co-treated with Glucose] results in decreased expression of ALK mRNA (PMID 37567420)
- [lard co-treated with Cholesterol, Dietary co-treated with Dietary Sucrose co-treated with Fructose co-treated with Glucose co-treated with 2,4-Dichlorophenoxyacetic Acid] results in decreased expression of ALPK3 mRNA (PMID 37567420)
- [lard co-treated with Cholesterol, Dietary co-treated with Dietary Sucrose co-treated with Fructose co-treated with Glucose] results in increased expression of AMER2 mRNA (PMID 37567420)
- [Dietary Fats co-treated with Dietary Sucrose] results in increased expression of ANGPTL4 mRNA (PMID 30722647)
- [Dietary Sucrose co-treated with Dietary Fats co-treated with bisphenol A co-treated with Diethylhexyl Phthalate co-treated with Tetrachlorodibenzodioxin co-treated with 2,4,5,2',4',5'-hexachlorobiphenyl] results in increased expression of ANGPTL4 mRNA (PMID 30722647)
- [lard co-treated with Cholesterol, Dietary co-treated with Dietary Sucrose co-treated with Fructose co-treated with Glucose] results in decreased expression of ANKS1B mRNA (PMID 37567420)
- [Dietary Fats co-treated with Dietary Sucrose] results in increased expression of ANXA2 protein (PMID 39910959)
- [lard co-treated with Cholesterol, Dietary co-treated with Dietary Sucrose co-treated with Fructose co-treated with Glucose co-treated with 2,4-Dichlorophenoxyacetic Acid] results in decreased expression of AOC1 mRNA (PMID 37567420)
- [lard co-treated with Cholesterol, Dietary co-treated with Dietary Sucrose co-treated with Fructose co-treated with Glucose] results in increased expression of AOC1 mRNA (PMID 37567420)
- [Dietary Fats co-treated with Dietary Sucrose] results in decreased expression of AOX3 mRNA (PMID 28433925)
- [lard co-treated with Cholesterol, Dietary co-treated with Dietary Sucrose co-treated with Fructose co-treated with Glucose co-treated with Herbicides] results in increased expression of APCS mRNA (PMID 37567420)
- [Dietary Fats co-treated with Dietary Sucrose] results in increased expression of APEX1 protein (PMID 39910959)
- [Dietary Fats co-treated with Dietary Sucrose] results in decreased expression of APOA2 protein (PMID 39910959)
- [Dietary Fats co-treated with Dietary Sucrose] results in increased expression of APOA4 mRNA (PMID 28433925)
- [Dietary Fats co-treated with Dietary Sucrose] results in decreased expression of APOA5 mRNA (PMID 30722647)
- [Dietary Sucrose co-treated with Dietary Fats co-treated with bisphenol A co-treated with Diethylhexyl Phthalate co-treated with Tetrachlorodibenzodioxin co-treated with 2,4,5,2',4',5'-hexachlorobiphenyl] results in decreased expression of APOA5 mRNA (PMID 30722647)
- [Dietary Fats co-treated with Dietary Sucrose] inhibits the reaction [[bisphenol A co-treated with Diethylhexyl Phthalate co-treated with Tetrachlorodibenzodioxin co-treated with 2,4,5,2',4',5'-hexachlorobiphenyl] results in decreased expression of APOC3 mRNA] (PMID 30722647)
- [Dietary Sucrose co-treated with Dietary Fats co-treated with bisphenol A co-treated with Diethylhexyl Phthalate co-treated with Tetrachlorodibenzodioxin co-treated with 2,4,5,2',4',5'-hexachlorobiphenyl] results in increased expression of APOC3 mRNA (PMID 30722647)
- [Dietary Sucrose co-treated with Dietary Fats] results in increased expression of APOC3 mRNA (PMID 30722647)
- [lard co-treated with Cholesterol, Dietary co-treated with Dietary Sucrose co-treated with Fructose co-treated with Glucose] results in increased expression of APOE mRNA (PMID 37567420)
- [lard co-treated with Cholesterol, Dietary co-treated with Dietary Sucrose co-treated with Fructose co-treated with Glucose] results in increased expression of APOL6 mRNA (PMID 37567420)
- [Dietary Fats co-treated with Dietary Sucrose] results in increased expression of APOL7A mRNA (PMID 28433925)
- [Dietary Fats co-treated with Dietary Sucrose] results in increased expression of APOL7C mRNA (PMID 28433925)
- [lard co-treated with Cholesterol, Dietary co-treated with Dietary Sucrose co-treated with Fructose co-treated with Glucose co-treated with 2,4-Dichlorophenoxyacetic Acid] results in increased expression of APOL7E mRNA (PMID 37567420)
- [lard co-treated with Cholesterol, Dietary co-treated with Dietary Sucrose co-treated with Fructose co-treated with Glucose] results in decreased expression of APOL7E mRNA (PMID 37567420)
- [lard co-treated with Cholesterol, Dietary co-treated with Dietary Sucrose co-treated with Fructose co-treated with Glucose co-treated with Glyphosate] results in increased expression of APOL9A mRNA (PMID 37567420)
- [lard co-treated with Cholesterol, Dietary co-treated with Dietary Sucrose co-treated with Fructose co-treated with Glucose co-treated with Glyphosate] results in increased expression of APOL9B mRNA (PMID 37567420)
- [lard co-treated with Cholesterol, Dietary co-treated with Dietary Sucrose co-treated with Fructose co-treated with Glucose] results in increased expression of APOL9B mRNA (PMID 37567420)
- [Dietary Fats co-treated with Dietary Sucrose] results in decreased expression of APOLD1 mRNA (PMID 28433925)
- [Dietary Fats co-treated with Dietary Sucrose] results in decreased expression of APOM mRNA (PMID 28433925)
- [lard co-treated with Cholesterol, Dietary co-treated with Dietary Sucrose co-treated with Fructose co-treated with Glucose co-treated with Glyphosate] results in increased expression of APOO-PS mRNA (PMID 37567420)
- [lard co-treated with Cholesterol, Dietary co-treated with Dietary Sucrose co-treated with Fructose co-treated with Glucose co-treated with Herbicides] results in decreased expression of AQP5 mRNA (PMID 37567420)
- [lard co-treated with Cholesterol, Dietary co-treated with Dietary Sucrose co-treated with Fructose co-treated with Glucose] results in increased expression of AQP5 mRNA (PMID 37567420)
- [lard co-treated with Cholesterol, Dietary co-treated with Dietary Sucrose co-treated with Fructose co-treated with Glucose co-treated with Herbicides] results in increased expression of AQP8 mRNA (PMID 37567420)
- [Dietary Fats co-treated with Dietary Sucrose] affects the expression of AR mRNA (PMID 30722647)
- [Dietary Fats co-treated with Dietary Sucrose] affects the reaction [[bisphenol A co-treated with Diethylhexyl Phthalate co-treated with Tetrachlorodibenzodioxin co-treated with 2,4,5,2',4',5'-hexachlorobiphenyl] affects the expression of AR mRNA] (PMID 30722647)
- [lard co-treated with Cholesterol, Dietary co-treated with Dietary Sucrose co-treated with Fructose co-treated with Glucose co-treated with Herbicides] results in increased expression of AREG mRNA (PMID 37567420)
- [lard co-treated with Cholesterol, Dietary co-treated with Dietary Sucrose co-treated with Fructose co-treated with Glucose co-treated with Herbicides] results in increased expression of ARHGAP20OS mRNA (PMID 37567420)
- [lard co-treated with Cholesterol, Dietary co-treated with Dietary Sucrose co-treated with Fructose co-treated with Glucose co-treated with 2,4-Dichlorophenoxyacetic Acid] results in decreased expression of ARHGAP33OS mRNA (PMID 37567420)
- [lard co-treated with Cholesterol, Dietary co-treated with Dietary Sucrose co-treated with Fructose co-treated with Glucose] results in increased expression of ARHGAP33OS mRNA (PMID 37567420)
- [Dietary Fats co-treated with Dietary Sucrose co-treated with 9,10-Dimethyl-1,2-benzanthracene] results in decreased expression of ARHGDIA protein (PMID 39910959)
- [lard co-treated with Cholesterol, Dietary co-treated with Dietary Sucrose co-treated with Fructose co-treated with Glucose co-treated with Herbicides] results in increased expression of ARL4AOS mRNA (PMID 37567420)
- [lard co-treated with Cholesterol, Dietary co-treated with Dietary Sucrose co-treated with Fructose co-treated with Glucose co-treated with Glyphosate] results in increased expression of ARL5C mRNA (PMID 37567420)
- [lard co-treated with Cholesterol, Dietary co-treated with Dietary Sucrose co-treated with Fructose co-treated with Glucose co-treated with Glyphosate] results in decreased expression of ARSJ mRNA (PMID 37567420)
- [lard co-treated with Cholesterol, Dietary co-treated with Dietary Sucrose co-treated with Fructose co-treated with Glucose co-treated with 2,4-Dichlorophenoxyacetic Acid] results in increased expression of ART2B mRNA (PMID 37567420)
- [lard co-treated with Cholesterol, Dietary co-treated with Dietary Sucrose co-treated with Fructose co-treated with Glucose] results in decreased expression of ASCL1 mRNA (PMID 37567420)
- [lard co-treated with Cholesterol, Dietary co-treated with Dietary Sucrose co-treated with Fructose co-treated with Glucose co-treated with 2,4-Dichlorophenoxyacetic Acid] results in decreased expression of ASPG mRNA (PMID 37567420)
- [lard co-treated with Cholesterol, Dietary co-treated with Dietary Sucrose co-treated with Fructose co-treated with Glucose co-treated with Herbicides] results in increased expression of ASPN mRNA (PMID 37567420)
- [lard co-treated with Cholesterol, Dietary co-treated with Dietary Sucrose co-treated with Fructose co-treated with Glucose] results in increased expression of ATF3 mRNA (PMID 37567420)
- [Dietary Fats co-treated with Dietary Sucrose] results in decreased expression of ATF4 mRNA (PMID 28433925)
- Anticholesteremic Agents inhibits the reaction [[Dietary Fats co-treated with Dietary Sucrose] results in decreased expression of ATG5 mRNA] (PMID 28275691)
- [Dietary Fats co-treated with Dietary Sucrose] results in decreased expression of ATG5 mRNA (PMID 28275691)
- Anticholesteremic Agents inhibits the reaction [[Dietary Fats co-treated with Dietary Sucrose] results in decreased expression of ATG7 mRNA] (PMID 28275691)
- [Dietary Fats co-treated with Dietary Sucrose] results in decreased expression of ATG7 mRNA (PMID 28275691)
- [lard co-treated with Cholesterol, Dietary co-treated with Dietary Sucrose co-treated with Fructose co-treated with Glucose co-treated with Glyphosate] results in increased expression of B2M mRNA (PMID 37567420)
- [lard co-treated with Cholesterol, Dietary co-treated with Dietary Sucrose co-treated with Fructose co-treated with Glucose] results in decreased expression of B3GNT6 mRNA (PMID 37567420)
- [lard co-treated with Cholesterol, Dietary co-treated with Dietary Sucrose co-treated with Fructose co-treated with Glucose] results in decreased expression of B4GALNT4 mRNA (PMID 37567420)
- [lard co-treated with Cholesterol, Dietary co-treated with Dietary Sucrose co-treated with Fructose co-treated with Glucose co-treated with Herbicides] results in increased expression of B9D1OS mRNA (PMID 37567420)
- [Dietary Fats co-treated with Dietary Sucrose] results in decreased expression of BAG3 protein (PMID 39910959)
- [lard co-treated with Cholesterol, Dietary co-treated with Dietary Sucrose co-treated with Fructose co-treated with Glucose co-treated with Herbicides] results in increased expression of BARX2 mRNA (PMID 37567420)
- [Dietary Fats co-treated with Dietary Sucrose co-treated with 9,10-Dimethyl-1,2-benzanthracene] results in decreased expression of BASP1 protein (PMID 39910959)
- [lard co-treated with Cholesterol, Dietary co-treated with Dietary Sucrose co-treated with Fructose co-treated with Glucose co-treated with Glyphosate] results in increased expression of BATF2 mRNA (PMID 37567420)
- [Dietary Fats co-treated with Cholesterol, Dietary co-treated with Dietary Sucrose co-treated with Fructose co-treated with Ethanol] results in increased expression of BAX protein (PMID 37271273)
- [Dietary Fats co-treated with Dietary Sucrose] results in decreased expression of BCAM protein (PMID 39910959)
- [lard co-treated with Cholesterol, Dietary co-treated with Dietary Sucrose co-treated with Fructose co-treated with Glucose] results in decreased expression of BCAS3OS1 mRNA (PMID 37567420)
- [Dietary Fats co-treated with Dietary Sucrose] results in increased expression of BCAT2 protein (PMID 39910959)
- [lard co-treated with Cholesterol, Dietary co-treated with Dietary Sucrose co-treated with Fructose co-treated with Glucose co-treated with Glyphosate] results in decreased expression of BCL11A mRNA (PMID 37567420)
- [lard co-treated with Cholesterol, Dietary co-treated with Dietary Sucrose co-treated with Fructose co-treated with Glucose co-treated with Glyphosate] results in increased expression of BCL2A1D mRNA (PMID 37567420)
- [lard co-treated with Cholesterol, Dietary co-treated with Dietary Sucrose co-treated with Fructose co-treated with Glucose co-treated with Herbicides] results in increased expression of BCO1 mRNA (PMID 37567420)
- [Dietary Fats co-treated with Dietary Sucrose] results in decreased expression of BDH2 protein (PMID 39910959)
- [lard co-treated with Cholesterol, Dietary co-treated with Dietary Sucrose co-treated with Fructose co-treated with Glucose co-treated with Herbicides] results in decreased expression of BEGAIN mRNA (PMID 37567420)
- [lard co-treated with Cholesterol, Dietary co-treated with Dietary Sucrose co-treated with Fructose co-treated with Glucose] results in increased expression of BHMT mRNA (PMID 37567420)
- [Dietary Fats co-treated with Dietary Sucrose] results in decreased expression of BMAL1 mRNA (PMID 28433925)
- [lard co-treated with Cholesterol, Dietary co-treated with Dietary Sucrose co-treated with Fructose co-treated with Glucose co-treated with Glyphosate] results in increased expression of BMPER mRNA (PMID 37567420)
- [Dietary Fats co-treated with Dietary Sucrose] results in decreased expression of BSG protein (PMID 39910959)
- [lard co-treated with Cholesterol, Dietary co-treated with Dietary Sucrose co-treated with Fructose co-treated with Glucose co-treated with Glyphosate] results in increased expression of BST2 mRNA (PMID 37567420)
- [lard co-treated with Cholesterol, Dietary co-treated with Dietary Sucrose co-treated with Fructose co-treated with Glucose] results in increased expression of BTBD17 mRNA (PMID 37567420)
- [Dietary Fats co-treated with Dietary Sucrose] results in increased expression of BTF3L4 protein (PMID 39910959)
- [lard co-treated with Cholesterol, Dietary co-treated with Dietary Sucrose co-treated with Fructose co-treated with Glucose co-treated with Herbicides] results in decreased expression of C3 mRNA (PMID 37567420)
